Equation: aldehydo-D-ribose = D-ribulose
Left side:
- aldehydo-D-ribose: CHEBI:47014; formula C5H10O5, charge 0; SMILES O=C[C@H](O)[C@H](O)[C@H](O)CO
Right side:
- D-ribulose: CHEBI:17173; formula C5H10O5, charge 0; SMILES O=C(CO)[C@H](O)[C@H](O)CO
Reaction SMILES (left to right): [H]C(=O)[C@H](O)[C@H](O)[C@H](O)CO>>O=C(CO)[C@H](O)[C@H](O)CO
Status: approved, chemically balanced.

Literature: PMID:240851, PMID:15184124, PMID:17653540

Enzyme classification: EC 5.3.1.20, ribose isomerase
Gene Ontology function: GO:0050261 ribose isomerase activity
Cross-references: MetaCyc RIBOSE-ISOMERASE-RXN; KEGG R01081
Rhea entry RHEA:20796.
